Organism: Ascobolus immersus

Sub-pathway: O-acetyl-L-homoserine from L-homoserine
Step 1 of 1: Homoserine O-acetyltransferase, gene MET2, UniProt P12917, EC 2.3.1.31
  L-homoserine + acetyl-CoA => O-acetyl-L-homoserine + CoA [RHEA:13701]
  Function: Commits homoserine to the methionine biosynthesis pathway by catalyzing its O-acetylation.
  Evidence for the pathway: by similarity

Pathway: L-methionine biosynthesis via de novo pathway (amino-acid biosynthesis) in Ascobolus immersus.
